Relations between molecules in a Homo sapiens pathway from NCI Pathway Interaction Database.
The pairs below are inferred automatically from reactions and complexes. Any citations are for those, not for the pair itself.

MAP2K1 changes the state of MAPK1 [PMID 1330321, 1381507, 3287375, 7559390, 7651428, 7898932 and 983 more].
MAP2K1 controls phosphorylation of MAPK1 [PMID 1330321, 1381507, 7559390, 7651428, 7898932, 7992057 and 938 more].
Each of PIK3CG, PIK3R6 controls phosphorylation of MAP2K1 [PMID 7935374, 8394352, 8631303, 9560161, 9765155, 10330161 and 2 more].
Found in complexes with one another: PDE3B, PIK3CG, PIK3R6 [PMID 10358071, 14681455, 20379207, 24587488].

Genes (5): MAP2K1, MAPK1, PDE3B, PIK3CG, PIK3R6

Pathway: Class IB PI3K non-lipid kinase events